VIR1 (SGD:S000003004)
Organism: Saccharomyces cerevisiae S288C
Type: Gene Ontology causal activity model

Annotated activities:
- VIR1 has no recorded molecular function [GO_REF:0000015]
Other statements:
- VIR1 (located in cytoplasm) [PMID 14562095]